A lipid-related gene of Rattus norvegicus (LIPID MAPS Proteome Database).

Summary: hydrolyzes dietary triacylglycerols in the duodenum; may play a role in fat metabolism [RGD, Feb 2006]
Function: May function as inhibitor of dietary triglyceride digestion. Lacks detectable lipase activity (in vitro) (By similarity)
Similarity: Belongs to the AB hydrolase superfamily. Lipase family
Similarity: Contains 1 PLAT domain. {ECO:0000255 PROSITE- ProRule:PRU00152}.
Subcellular Location: Secreted .
KEGG pathways: Acylglycerol degradation; Fat digestion and absorption; Glycerolipid metabolism; Metabolic pathways; Pancreatic secretion
GO function: calcium ion binding (ISS); lipase activity (IDA); triglyceride lipase activity (IEA)
GO process: lipid metabolic process (IEA); pancreas development (IEP); response to glucocorticoid (IEP); response to peptide hormone (IEP)
GO component: extracellular space (IDA)
Domains: Alpha/Beta hydrolase fold; Lipase, N-terminal; Lipase/lipooxygenase, PLAT/LH2; Lipoprotein_lipase_LIPH; PLAT/LH2 domain; Pancreatic lipase; Triacylglycerol lipase family

Together, these records describe Pnliprp1, pancreatic lipase-related protein 1 (Rattus norvegicus).